References for The Lysine Exporter (LysO) Family (TC 2.A.124)

Dubey, S., P. Majumder, A. Penmatsa, and A.A. Sardesai. (2021). Topological analyses of the L-lysine exporter LysO reveal a critical role for a conserved pair of intramembrane solvent-exposed acidic residues. J. Biol. Chem. 297: 101168.
Jorth, P. and M. Whiteley. (2010). Characterization of a novel riboswitch-regulated lysine transporter in Aggregatibacter actinomycetemcomitans. J. Bacteriol. 192: 6240-6250.
Pathania, A. and A.A. Sardesai. (2015). Distinct Paths for Basic Amino Acid Export in Escherichia coli: YbjE (LysO) Mediates Export of l-Lysine. J. Bacteriol. 197: 2036-2047.